# dimethylamine:coenzyme M methyltransferase
KEGG reaction R09999

Equation
Dimethylamine + Coenzyme M <=> 2-(Methylthio)ethanesulfonate + Methylamine

Compounds
* Methylamine (C00218, CH5N)
* Dimethylamine (C00543, C2H7N)
* Coenzyme M (C03576, C2H6O3S2)
* 2-(Methylthio)ethanesulfonate (C03920, C3H8O3S2)

Substrate-product pairs
* Coenzyme M / 2-(Methylthio)ethanesulfonate (RC00035)
* Methylamine / Dimethylamine (RC00556)
* Dimethylamine / 2-(Methylthio)ethanesulfonate (RC02986)

Pathways
* Methane metabolism (map00680)
* Metabolic pathways (map01100)
* Microbial metabolism in diverse environments (map01120)
* Carbon metabolism (map01200)

Modules
* Methanogenesis, methylamine/dimethylamine/trimethylamine => methane (M00563)

Enzymes
* [methyl-Co(III) methylamine-specific corrinoid protein]---coenzyme M methyltransferase (EC 2.1.1.247)
* dimethylamine---corrinoid protein Co-methyltransferase (EC 2.1.1.249)

Orthologs
* [methyl-Co(III) methylamine-specific corrinoid protein]:coenzyme M methyltransferase (mtbA, K14082)
* dimethylamine---corrinoid protein Co-methyltransferase (mtbB, K16178)
* dimethylamine corrinoid protein (mtbC, K16179)

Comment
* two-step reaction (see R10015+R10000)
